CASP8 and FADD-like apoptosis regulator
KEGG ortholog K04724
Symbol: CFLAR, FLIP

Pathways:
- NF-kappa B signaling pathway (map04064)
- Autophagy - animal (map04140)
- Apoptosis (map04210)
- Necroptosis (map04217)
- TNF signaling pathway (map04668)
- Chagas disease (map05142)
- Hepatitis C (map05160)

Functional classification:
- KEGG Orthology (KO) > Brite Hierarchies > Protein families: metabolism > Peptidases and inhibitors
- Peptidases and inhibitors > Cysteine peptidases > Family C14: caspase family

Genes in model organisms:
- Homo sapiens (human): CFLAR
- Mus musculus (house mouse): Cflar
- Rattus norvegicus (rat): Cflar
- Danio rerio (zebrafish): cflara

References:
- Han DK et al. MRIT, a novel death-effector domain-containing protein, interacts with caspases and BclXL and initiates cell death. Proc Natl Acad Sci U S A 94:11333-8 (1997) PMID:9326610
- Yeh WC et al. Requirement for Casper (c-FLIP) in regulation of death receptor-induced apoptosis and embryonic development. Immunity 12:633-42 (2000) doi:10.1016/S1074-7613(00)80214-9
